Candidate Homo sapiens genes, from OCR of the figure and alias matching: TSC2, TSC1, MTOR

Caption: Pathways involved in mTOR signaling.Abbreviations: mTOR, mammalian target of rapamycin; PI3K, phosphoinositide 3-kinase; TSC, tuberous sclerosis.Adapted from: Kopelovich L, Fay JR, Sigman CC, Crowell JA. The mammalian target of rapamycin pathway as a potential target for cancer chemoprevention. Cancer Epidemiol Biomarkers Prev 2007;16:1330–1340.
Paper: Utility of mTOR Inhibition in Hematologic Malignancies. Anas Younes, et al. Oncologist. 2011 Jun;16(6):730-741. PMC3228224, F1
Pathway figure: Pathways involved in mTOR signaling.Abbreviations: mTOR, mammalian target of rapamycin; PI3K, phosphoinositide 3-kinase; TSC, tuberous sclerosis.Adapted from: Kopelovich L, Fay JR, Sigman CC, Crowell JA
